Pathway figure: NOD-like receptor signaling pathway
Paper: Antibiotic-induced acceleration of type 1 diabetes alters maturation of innate intestinal immunity. Xue-Song Zhang, et al. eLife. 2018;7:e37816. PMC6085123, SF5_2
Candidate Homo sapiens genes, from OCR of the figure and alias matching: CARD9, TXNIP, AIM2, CASP8, CASP1, IL18, STAT1, IL16, IRAK4, TYK2, JAK1, TLR4
Candidate Mus musculus genes, from OCR of the figure and alias matching: Card9, Txnip, Aim2, Casp8, Casp1, Ifna, Il18, Stat1, Il16, Irak4, Tyk2, Jak1, Tlr4, Ifnab

Caption: For key, see symbols in main text .
